Caption: The phenylpropanoid biosynthesis pathway. The phenylpropanoid pathway produces phenolic compounds branching from phenylalanine ammonia lyase (PAL), including monolignols that lead to the biosynthesis of lignin subunits. The disruption of some of these enzymes results in brown midrib (bmr) mutants. Sorghum plants with bmr12-ref have a null mutation in caffeic acid O-methyltransferase (COMT) and plants with bmr6-ref have a null mutation in cinnamyl alcohol dehydrogenase (CAD). Both mutations result in altered lignification, such as the reduction of S-lignin in bmr12, and altered concentrations of wall-bound and soluble phenolics. Other abbreviations: C4H (cinnamate 4-hydroxylase), 4CL (4-coumarate: CoA ligase), HCT (p-hydroxycinnamoyltransferase), C3’H (4-coumarate hydroxylase), CSE (caffeoyl shikimate esterase), CCoAOMT (caffeoyl CoA-O-methyltransferase), CCR (cinnamoyl-CoA reductase), F5H (ferulate 5-hydroxylase)
Paper: Pathogen and drought stress affect cell wall and phytohormone signaling to shape host responses in a sorghum COMT bmr12 mutant. Maya Khasin, et al. BMC Plant Biol. 2021;21:391. PMC8379876, F1
Pathway figure: Pathogen and drought stress affect cell wall and phytohormone signaling to shape host responses in a sorghum COMT bmr12 mutant
